# OCRL (Inositol polyphosphate 5-phosphatase OCRL, Q01968), Homo sapiens

Lipid metabolism enzyme curated in SwissLipids (SLP:000001182). Curated reactions: 2.

- 1,2-diacyl-sn-glycero-3-phospho-1D-myo-inositol-3,4,5-trisphosphate + H2O => phosphate + 1,2-diacyl-sn-glycero-3-phospho-1D-myo-inositol-3,4-bisphosphate [RHEA:25529]
- H2O + 1,2-diacyl-sn-glycero-3-phospho-1D-myo-inositol-4,5-bisphosphate => phosphate + 1,2-diacyl-sn-glycero-3-phospho-1D-myo-inositol-4-phosphate [RHEA:22765]